MNXR107584: acetyl-CoA:enzyme N6-(dihydrolipoyl)lysine S-acetyltransferase

Reaction: acetyl-CoA + Enzyme N6-(dihydrolipoyl)lysine = CoA + [Dihydrolipoyllysine-residue acetyltransferase] S-acetyldihydrolipoyllysine
Not balanced or not checked.
Compounds:
- acetyl-CoA (MNXM1104266; chebi:57288), C23H34N7O17P3S, charge -4, SMILES CC(=O)SCCNC(=O)CCNC(=O)[C@H](O)C(C)(C)COP(=O)([O-])OP(=O)([O-])OC[C@H]1O[C@@H](N2C=NC3=C2N=CN=C3N)[C@H](O)[C@@H]1OP(=O)([O-])[O-]
- Enzyme N6-(dihydrolipoyl)lysine (MNXM731216; keggC:C15973), C8H16NOS2*, charge 0, SMILES [*]NC(=O)CCCC[C@@H](S)CCS
- CoA (MNXM727276; chebi:57287), C21H32N7O16P3S, charge -4, SMILES CC(C)(COP(=O)([O-])OP(=O)([O-])OC[C@H]1O[C@@H](N2C=NC3=C2N=CN=C3N)[C@H](O)[C@@H]1OP(=O)([O-])[O-])[C@@H](O)C(=O)NCCC(=O)NCCS
- [Dihydrolipoyllysine-residue acetyltransferase] S-acetyldihydrolipoyllysine (MNXM738857; keggC:C16255), C10H18NO2S2*, charge 0, SMILES [*]NC(=O)CCCC[C@@H](S)CCSC(C)=O
EC numbers: 2.3.1.12 (dihydrolipoyllysine-residue acetyltransferase)

The same reaction in each source database:
- KEGG R02569 (acetyl-CoA:enzyme N6-(dihydrolipoyl)lysine S-acetyltransferase): Acetyl-CoA + Enzyme N6-(dihydrolipoyl)lysine <=> CoA + [Dihydrolipoyllysine-residue acetyltransferase] S-acetyldihydrolipoyllysine
